MNXR184589: reaction in the MetaNetX namespace

Reaction: N(6)-(dimethylallyl)adenosine 5'-triphosphate + Reduced flavin + O2 = 9-ribosyl-trans-zeatin 5'-triphosphate + Flavin + H2O
Not balanced or not checked.

The same reaction in each source database:
- ModelSEED rxn42403: O2 + Isopentenyl-ATP + Reduced flavin = H2O + H+ + Flavin + trans-Zeatin riboside triphosphate
